A human gene variant entry

[Variations]
* mutation L206R; ClinVar: 91945; dbSNP: rs386352352

[Networks]
* CRH-ACTH-cortisol signaling (nt06310)
* Cushing syndrome (nt06360)

[Diseases]
* Cushing syndrome (H01431)
* Bilateral macronodular adrenal hyperplasia (H02049)

This variant is PRKACA mutation.
KEGG variant 5566v1, Homo sapiens
Type: Gain of function
Gene: PRKACA  cAMP-dependent protein kinase catalytic subunit alpha isoform Calpha1

[References]
* Beuschlein F et al. Constitutive activation of PKA catalytic subunit in adrenal Cushing's syndrome. N Engl J Med 370:1019-28 (2014) doi:10.1056/NEJMoa1310359
* Sato Y et al. Recurrent somatic mutations underlie corticotropin-independent Cushing's syndrome. Science 344:917-20 (2014) doi:10.1126/science.1252328
* Lacroix A et al. Cushing's syndrome. Lancet 386:913-27 (2015) doi:10.1016/S0140-6736(14)61375-1
* Lodish M and Stratakis CA. A genetic and molecular update on adrenocortical causes of Cushing syndrome. Nat Rev Endocrinol 12:255-62 (2016) doi:10.1038/nrendo.2016.24
* Duan K et al. Clinicopathological correlates of adrenal Cushing's syndrome. J Clin Pathol 68:175-86 (2015) doi:10.1136/jclinpath-2014-202612
